Reaction: O2 + 2-Oxoglutarate + Mugineic acid <-> CO2 + Succinate + 3-Epihydroxymugineic acid (SABIO-RK)